Organism: Rattus norvegicus
Source: PhosphoSitePlus kinase-substrate dataset
Notation: residue and position, then seven residues on each side, with modifiable residues in lower case

Substrates (2):
- Adcy6 (adenylate cyclase 6): S746 ALQRLsRsIVRsRVH (in vivo, human kinase); S754 IVRsRVHsTAVGVFS (in vivo, human kinase); S750 LsRsIVRsRVHsTAV (in vivo, human kinase); S744 PNALQRLsRsIVRsR (in vivo, human kinase)
- Tnnt2 (troponin T2, cardiac type): T214 RKsGKRQtEREKKKK in Troponin (in vitro, human kinase)

Kinase: Raf1 (Raf-1 proto-oncogene, serine/threonine kinase)
